MNXR187005: reaction in the MetaNetX namespace

Reaction: dehydroabietate (MNXM1108389) + Flavin (MNXM729101) + H2O (WATER) = Reduced flavin (MNXM728242) + dehydroabietadienal (MNXM734770) + O2 (MNXM735438)
Not balanced or not checked.
Compounds:
- dehydroabietate (MNXM1108389; chebi:58621), C20H27O2, charge -1, SMILES CC(C)C1=CC=C2C(=C1)CC[C@H]1[C@](C)(C(=O)[O-])CCC[C@]21C
- Flavin (MNXM729101; seedM:cpd11630), C12H9N4O2*, charge 0, SMILES [*]N1C2=CC(C)=C(C)C=C2N=C2C(=O)NC(=O)N=C21
- H2O (WATER; mnx:WATER), H2O, charge 0, SMILES [H]O[H]
- Reduced flavin (MNXM728242; seedM:cpd21035), C12H11N4O2*, charge 0, SMILES [*]N1C2=CC(C)=C(C)C=C2NC2C(=O)NC(=O)N=C21
- dehydroabietadienal (MNXM734770; metacycM:CPD-8724), C20H28O, charge 0, SMILES CC(C)C1=CC=C2C(=C1)CCC1[C@](C)(C=O)CCC[C@]21C
- O2 (MNXM735438; chebi:15379), O2, charge 0, SMILES O=O

The same reaction in each source database:
- ModelSEED rxn46672: O2 + Reduced flavin + dehydroabietadienal = H2O + 2 H+ + Dehydroabietate + Flavin
